8'-apo-beta-carotenoid 14',13'-cleaving dioxygenase
EC 1.13.11.67
Class: Oxidoreductases > Acting on single donors with incorporation of molecular oxygen (oxygenases) > With incorporation of two atoms of oxygen
Systematic name: 8'-apo-beta-carotenol:oxygen oxidoreductase (14',13'-cleaving)
Also called: 8'-apo-beta-carotenol:O2 oxidoreductase (14',13'-cleaving)

Reaction
* 8'-apo-beta-carotenol + O2 = 14'-apo-beta-carotenal + an uncharacterized product

Reactions in KEGG
* 8'-apo-beta-Carotenol + Oxygen <=> 14'-apo-beta-Carotenal + 7-Hydroxy-6-methylhepta-3,5-dienal (R08889)

Substrates
* 8'-apo-beta-carotenol; O2

Products
* 14'-apo-beta-carotenal; uncharacterized product

Comment
* A thiol-dependent enzyme isolated from rat and rabbit. Unlike EC 1.13.11.63, beta-carotene-15,15'-dioxygenase, it is not active towards beta-carotene. The secondary product has not been characterized, but may be (3E,5E)-7-hydroxy-6-methylhepta-3,5-dien-2-one.

History
* EC 1.13.11.67 created 2000 as EC 1.13.12.12, transferred 2012 to EC 1.13.11.67

References
* Dmitrovskii AA et al. Enzymatic oxidation of beta-apo-8'-carotenol to beta-apo-14'-carotenal by an enzyme different from beta-carotene-15,15'-dioxygenase. Biochemistry (Mosc) 62:787-92 (1997) PMID:9331970
